Reserpine
Mus musculus, Comparative Toxicogenomics Database, MeSH D012110

Reserpine results in decreased expression of protein:
- Bdnf, Htr1a, Ntrk2, Prkaca (PMID 26114099)

Reserpine results in decreased activity of protein:
- Nfe2l2, Nr1i3 (PMID 30203046)
- Slc18a1 (PMID 21712771)
- Slc6a3 (PMID 17664021)

Reserpine results in increased expression of mRNA:
- Lep (PMID 10050748)
- Th (PMID 8666980)

Reserpine results in decreased phosphorylation of protein:
- Akt1 (PMID 26114099)

Reserpine results in increased activity of promoter:
- Chga (PMID 12799369)

Interactions in context:
- Reserpine inhibits the reaction [ABCB1A protein results in increased secretion of fluorexon] (PMID 12235267)
- Reserpine inhibits the reaction [Carbon Tetrachloride results in increased expression of ACTA2 mRNA] (PMID 39800144)
- Reserpine inhibits the reaction [Carbon Tetrachloride results in increased expression of ACTA2 protein] (PMID 39800144)
- Arsenic Trioxide promotes the reaction [Reserpine results in decreased phosphorylation of AKT1 protein] (PMID 26114099)
- Reserpine inhibits the reaction [Folic Acid results in increased activity of AMD1 protein] (PMID 17371283)
- Arsenic Trioxide promotes the reaction [Reserpine results in decreased expression of BDNF protein] (PMID 26114099)
- Reserpine inhibits the reaction [Carbon Tetrachloride results in decreased activity of CAT protein] (PMID 39800144)
- CHGA protein alternative form inhibits the reaction [Reserpine results in increased activity of CHGA promoter] (PMID 12799369, 12799369)
- Chlorisondamine inhibits the reaction [Reserpine results in increased activity of CHGA promoter] (PMID 12799369)
- Reserpine inhibits the reaction [Carbon Tetrachloride results in increased expression of COL1A1 mRNA] (PMID 39800144)
- Reserpine inhibits the reaction [Carbon Tetrachloride results in increased expression of CYP2E1 mRNA] (PMID 39800144)
- DRD2 protein affects the susceptibility to [8-(3-chlorostyryl)caffeine co-treated with Reserpine] (PMID 11172060)
- Reserpine inhibits the reaction [Carbon Tetrachloride results in increased expression of GPT protein] (PMID 39800144)
- HSPG2 gene results in increased susceptibility to [Haloperidol co-treated with Reserpine] (PMID 20072119)
- Reserpine inhibits the reaction [Carbon Tetrachloride results in increased expression of KEAP1 mRNA] (PMID 39800144)
- Reserpine inhibits the reaction [Carbon Tetrachloride results in increased expression of MIR128-1 mRNA] (PMID 39800144)
- Reserpine inhibits the reaction [Carbon Tetrachloride results in decreased expression of MIR200A mRNA] (PMID 39800144)
- Reserpine inhibits the reaction [Carbon Tetrachloride results in decreased expression of MIR29B-1 mRNA] (PMID 39800144)
- MYC protein results in increased susceptibility to Reserpine (PMID 8093862)
- Reserpine inhibits the reaction [Carbon Tetrachloride results in decreased expression of NFE2L2 mRNA] (PMID 39800144)
- Reserpine inhibits the reaction [Carbon Tetrachloride results in decreased expression of NQO1 mRNA] (PMID 39800144)
- Arsenic Trioxide promotes the reaction [Reserpine results in decreased expression of NTRK2 protein] (PMID 26114099)
- Reserpine inhibits the reaction [CB 3717 results in increased activity of ODC1 protein] (PMID 10354516, 17371283)
- Reserpine inhibits the reaction [CB 3717 results in increased expression of ODC1 mRNA] (PMID 10354516)
- Reserpine inhibits the reaction [Testosterone results in increased activity of ODC1 protein] (PMID 17371283, 9194572)
- Reserpine inhibits the reaction [Testosterone results in increased expression of ODC1 mRNA] (PMID 9194572)
- RGS9 affects the susceptibility to Reserpine (PMID 15728856)
- SLC18A2 affects the susceptibility to Reserpine (PMID 17664021)
- SLC6A3 gene mutant form affects the susceptibility to Reserpine (PMID 19615345)
- SNCA protein mutant form affects the susceptibility to Reserpine (PMID 18622040)

Effects on cell and tissue processes:
- [Reserpine co-treated with Arsenic Trioxide] results in decreased cell population proliferation, in Prefrontal Cortex (PMID 26114099)
- Reserpine results in decreased cell population proliferation, in Prefrontal Cortex (PMID 26114099)
- Reserpine inhibits the reaction [Carbon Tetrachloride results in increased collagen biosynthetic process], in Liver (PMID 39800144)
- Reserpine analog inhibits the reaction [INS protein results in increased establishment of protein localization to plasma membrane], in 3T3-L1 Cells (PMID 30591588)
- Reserpine analog inhibits the reaction [[INS protein results in increased establishment of protein localization to plasma membrane] which affects the localization of SLC2A4 protein], in 3T3-L1 Cells (PMID 30591588)
- Reserpine inhibits the reaction [indole-3-guanylhydrazone hydrochloride results in increased heat acclimation], in Body Regions (PMID 29499192)
- Reserpine inhibits the reaction [Morphine results in increased heat acclimation], in Body Regions (PMID 29499192)
- Reserpine inhibits the reaction [Carbon Tetrachloride results in increased lipid oxidation], in Liver (PMID 39800144)
- [Reserpine affects norepinephrine metabolic process] which results in decreased abundance of Norepinephrine, in Cerebral Cortex (PMID 31926196)
- [Reserpine affects norepinephrine metabolic process] which results in decreased abundance of Norepinephrine, in Thalamus (PMID 31926196)
- [Reserpine affects regulation of dopamine metabolic process] which results in decreased abundance of Dopamine, in Spinal Cord (PMID 31926196)
- N-(3-methoxyphenyl)-4-chlorocinnamanilide inhibits the reaction [Reserpine results in increased response to pain], in Foot (PMID 31926196)
- Pregabalin inhibits the reaction [Reserpine results in increased response to pain], in Foot (PMID 31926196)
- Reserpine results in increased response to pain, in Foot (PMID 31926196)
- resiniferatoxin inhibits the reaction [Reserpine results in increased response to pain], in Foot (PMID 31926196)
- spinasterol inhibits the reaction [Reserpine results in increased response to pain], in Foot (PMID 31926196)
- Reserpine results in increased response to temperature stimulus, in Tail (PMID 31926196)
- resiniferatoxin inhibits the reaction [Reserpine results in increased response to temperature stimulus], in Tail (PMID 31926196)
- [Reserpine affects serotonin metabolic process] which results in decreased abundance of Serotonin, in Cerebral Cortex (PMID 31926196)
- [Reserpine affects serotonin metabolic process] which results in decreased abundance of Serotonin, in Spinal Cord (PMID 31926196)
- N-(3-methoxyphenyl)-4-chlorocinnamanilide inhibits the reaction [Reserpine results in increased thigmotaxis], in Foot (PMID 31926196)
- Pregabalin inhibits the reaction [Reserpine results in increased thigmotaxis], in Foot (PMID 31926196)
- Reserpine results in increased thigmotaxis, in Foot (PMID 31926196)
- spinasterol inhibits the reaction [Reserpine results in increased thigmotaxis], in Foot (PMID 31926196)
